Data on one enzyme class from the literature (BRENDA) (part 2 of 2)
Reaction: deoxyamidinoproclavaminate + 2-oxoglutarate + O2 = amidinoproclavaminate + succinate + CO2
Natural substrates and products in Streptomyces antibioticus Tu1718: deoxyguanidinoproclavaminate + 2-oxoglutarate + O2 -> guanidinoproclavaminate + succinate + CO2 + H2O [Janc 1995]; enzyme plays a critical role in the biosynthesis of the clavam metabolites [Janc 1995]; biosynthesic pathway of clavulanic acid, a beta-lactamase inhibitor [Janc 1995]
Substrates and products in Streptomyces antibioticus Tu1718: deoxyguanidinoproclavaminate + 2-oxoglutarate + O2 -> guanidinoproclavaminate + succinate + CO2 + H2O (hydroxylation) [Janc 1995]; dependent on O2 and 2-oxoglutarate [Janc 1995]
Natural substrates and products in Streptomyces clavuligerus NRRL 3585: deoxyamidinoproclavaminate + 2-oxoglutarate + O2 -> amidinoproclavaminate + succinate + CO2 + H2O (this reaction is due to a proclavaminate amidinohydrolase, i.e. cla) [Paradkar 1995]; enzyme plays a critical role in the biosynthesis of the clavam metabolites [Paradkar 1995]; biosynthesic pathway of clavulanic acid, a beta-lactamase inhibitor [Paradkar 1995]; proclavaminate + 2-oxoglutarate + O2 -> dihydroclavaminate + succinate + CO2 + H2O [Paradkar 1995]
Substrates and products in Streptomyces clavuligerus NRRL 3585: proclavaminate + 2-oxoglutarate + O2 -> dihydroclavaminate + succinate + CO2 + H2O (saturation) [Paradkar 1995]

Enzyme: EC 1.14.11.21: clavaminate synthase.
Protein in Streptomyces antibioticus Tu1718: strain Tü 1718, CS3, no production of clavulanic acid [Janc 1995]
Protein in Streptomyces clavuligerus NRRL 3585: studied in [Paradkar 1995]

References:
[Janc 1995] Janc, J.W.; Egan, L.A.; Townsend, C.A. Purification and characterization of clavaminate synthase from Streptomyces antibioticus. A multifunctional enzyme of clavam biosynthesis (1995), J. Biol. Chem., 270, 5399-5404.
[Paradkar 1995] Paradkar, A.S.; Jensen, S.E. Functional analysis of the gene encoding the clavaminate synthase 2 isoenzyme involved in clavulanic acid biosynthesis in Streptomyces clavuligerus (1995), J. Bacteriol., 177, 1307-1314.